Automatic matches of the figure's words to Homo sapiens gene names (unchecked): TLR3, TLR4, IRF3

Caption: Signaling pathways for TLR-3 and TLR-4. The interaction of LPS with TLR-4 that requires cooperation of two other proteins, CD14 and MD-2, initiates two major signaling pathways. The MyD88-dependent signaling pathway leads to the phosphorylation of IRAK, recruitment of TRAF-6, activation of NF-κB and JNK/p38, and release of proinflammatory cytokines. Another adapter, Mal/Tirap, participates in this pathway. The study of McWhirter et al. () focuses on the activation of the MyD88-independent pathway that results in the activation of IRF-3 and the induction of IFN-β and Rantes. TRIF and TRAM serve as adapter proteins in TLR-4 signaling that leads to activation of IRF-3. Association of TRIF with the noncanonic kinase TBK-1 results in a complex formation also containing IRF-3. Phosphorylated IRF-3 is translocated to the nucleus and stimulates expression of type I IFN and chemokine genes. The ligand for TLR-3 is dsRNA, viral RNA, or its surrogate poly(IC). TLR-3 does not associate with Mal TRAM and MyD88, and thus TRIF alone can mediate the dsRNA-induced signaling pathway, leading to the phosphorylation of IRF-3 and the induction of IFN-β.
Paper: Unexpected similarities in cellular responses to bacterial and viral invasion. Paula M. Pitha. Proc Natl Acad Sci U S A. 2004 Jan 20;101(3):695-696. PMC321741, Fig. 1
Pathway figure: Signaling pathways for TLR-3 and TLR-4
